Candidate Homo sapiens genes, from OCR of the figure and alias matching: MITF, VSX2, OTX1

Caption: (A) During early eye development, Mitf is expressed in optic neuroepithelial cells (MitfONC) in response to upstream activators. Vsx2 expression is activated in the newly specified retinal domain by upstream activators, which leads to repression of Mitf in RPCs (MitfRPC) and suppression of the pigmentation program. (B) In orJ mice, Mitf persists in RPCs because the VSX2 protein is absent, which increases the probability that pigmentation will occur. (C) In R200Q mice, VSX2[R200Q] protein is present but unable to bind DNA, allowing Mitf to persist in RPCs, increasing the probability of pigmentation. (D) In R227W mice, VSX2[R227W] protein is present and may still suppress the pathway that leads to pigmentation in orJ and R200Q RPCs, but its interaction with Mitf combined with its weak DNA binding activity engages a novel positive feedback loop that activates a robust pigmentation program. Our genetic data place Otx1 downstream of p27 and D-Mitf, but the mechanism causing its elevated expression is not clear.
Paper: Vsx2 Controls Eye Organogenesis and Retinal Progenitor Identity Via Homeodomain and Non-Homeodomain Residues Required for High Affinity DNA Binding. Changjiang Zou, et al. PLoS Genet. 2012 Sep;8(9):e1002924. PMC3447932, F10
Pathway figure: Vsx2 Controls Eye Organogenesis and Retinal Progenitor Identity Via Homeodomain and Non-Homeodomain Residues Required for High Affinity DNA Binding
